# PAX9 (paired box 9)

Organism: Homo sapiens
Source: CollecTRI2
Regulator class: DNA-binding transcription factor
Content: signed links from curated resources and from text mining of abstracts (ExTRI2); counts in brackets are statements of an increase or a decrease

Activated targets (17):
- PARP1 (poly(ADP-ribose) polymerase 1): ExTRI2; PMID 34931758
- BMPR1A (bone morphogenetic protein receptor type 1A): ExTRI2; PMID 30583699
- FGF10 (fibroblast growth factor 10): ExTRI2, NTNU Curated (2 up, 0 down); PMID 24173808
- OSR2 (odd-skipped related transciption factor 2): ExTRI2, NTNU Curated (5 up, 1 down); PMID 21420399, 24173808
- LEF1 (lymphoid enhancer binding factor 1): ExTRI2 (2 up, 0 down); PMID 37005710, 9732271
- GBX2 (gastrulation brain homeobox 2): ExTRI2; PMID 32466118
- AXIN2 (axin 2): ExTRI2 (2 up, 0 down); PMID 37005710, 28692808
- SHH (sonic hedgehog signaling molecule): ExTRI2, NTNU Curated (3 up, 0 down); PMID 24173808, 32634424, 20123092
- BMP2 (bone morphogenetic protein 2): ExTRI2; PMID 20123092
- TK1 (thymidine kinase 1): GOA; PMID 14607846
- BMP4 (bone morphogenetic protein 4): ExTRI2, GEREDB, NTNU Curated (21 up, 1 down); PMID 16651263, 21297014, 24173808, 9732271, 21546760, 26136503, 17973693, 19429910 and 4 more
- CALCA (calcitonin related polypeptide alpha): ExTRI2, NTNU Curated; PMID 17412341
- PROX1 (prospero homeobox 1): ExTRI2; PMID 25299669
- CASP3 (caspase 3): ExTRI2; PMID 34931758
- MSX1 (msh homeobox 1): ExTRI2, NTNU Curated (8 up, 0 down); PMID 24173808, 16651263, 26136503, 9732271, 19429910, 21420399
- NKX3-2 (NK3 homeobox 2): ExTRI2, NTNU Curated (6 up, 0 down); PMID 15024065, 12490554
- DMP1 (dentin matrix acidic phosphoprotein 1): ExTRI2 (2 up, 0 down); PMID 26136503

Repressed targets (5):
- BAX (BCL2 associated X, apoptosis regulator): ExTRI2 (1 up, 2 down); PMID 34931758, 18979497
- BCL2 (BCL2 apoptosis regulator): ExTRI2, GEREDB (2 up, 1 down); PMID 18979497, 34931758
- KLHL14 (kelch like family member 14): ExTRI2; PMID 30086079
- DKK2 (dickkopf Wnt signaling pathway inhibitor 2): ExTRI2; PMID 32390226, 28893947, 28692808
- DSPP (dentin sialophosphoprotein): ExTRI2; PMID 26136503

Targets with no sign in the literature, given a positive sign by the database's default rules (9):
- DKK1 (dickkopf Wnt signaling pathway inhibitor 1): ExTRI2; PMID 32390226, 28893947
- HOXC13 (homeobox C13): ExTRI2; PMID 15454262
- MDGA2 (MAM domain containing glycosylphosphatidylinositol anchor 2): ExTRI2; PMID 7894157
- MMP9 (matrix metallopeptidase 9): ExTRI2; PMID 31569419
- MOGAT2 (monoacylglycerol O-acyltransferase 2): ExTRI2; PMID 25286939
- MYB (MYB proto-oncogene, transcription factor): ExTRI2; PMID 18979497
- SLC25A21 (solute carrier family 25 member 21): ExTRI2; PMID 14504231
- WNT3 (Wnt family member 3): ExTRI2; PMID 32390226
- WNT9B (Wnt family member 9B): ExTRI2; PMID 32390226
